AKT reduces the growth-inhibitory function of TGFB1
AKT Alters Genome-Wide Estrogen Receptor α Binding and Impacts Estrogen Signaling in Breast Cancer . Poornima Bhat-Nakshatri, et al. Mol Cell Biol. 2008 Dec;28(24):7487-7503. PMC2593438, FIG. 7

AKT reduces the growth-inhibitory function of TGF-β1. (A) Ingenuity pathway analysis of genes that are differentially expressed in estrogen-treated MCF-7p and MCF-7AKT cells. Genes indicated in green are repressed by estrogen, and those indicated in red are induced by estrogen in either or both cell types. (B) The effect of TGF-β1 on proliferation. Cells were treated with TGF-β (25 ng/ml) with or without estrogen (10−10 M) for 3 days, and the cell proliferation was measured by bromodeoxyuridine-enzyme-linked immunosorbent assay. Averages and standard deviations from four independent experiments are shown (TGF-β-treated MCF-7p cells versus TGF-β-treated MCF-7AKT cells [*, P = 0.01]).

Text mining of the figure suggests these Homo sapiens genes: COMMD7, RELA, TNFAIP2, CELSR2, HEMGN, FAM120C
